Relations of Homo sapiens ZNF148 in PhosphoSitePlus, through Pathway Commons

ZNF148 has its phosphorylation controlled by ATM [PMID 17560543].